AHCYL1-FIP1L1-PAPOLA complex
Homo sapiens, CORUM

Results suggest that IRBIT (AHCYL1) inhibits the polyadenylation activity of PAP (PAPOLA) and that this inhibition is directly correlated to the phosphorylation level of IRBIT.

Synonyms: IRBIT-FIP-PAP complex
Functions: cytosolic mRNA polyadenylation
Cell line: Sf9 cells
Purification: anti tag coimmunoprecipitation
Reference: PMID 19224921

Subunits (3):
- AHCYL1 (adenosylhomocysteinase like 1): S-adenosylhomocysteine hydrolase-like protein 1
- FIP1L1 (factor interacting with PAPOLA and CPSF1): Pre-mRNA 3'-end-processing factor FIP1
- PAPOLA (poly(A) polymerase alpha): Poly(A) polymerase alpha
